Organism: Homo sapiens

Ligands in cell-cell communication lists:
1. S100A1 (Protein S100-A1): listed by CellTalkDB, LIANA consensus; PMID 22451665
2. Sodium: listed by MEBOCOST, MetaLinksDB; metabolite receptor; channel; metabolite inhibition
3. Sphinganine: listed by MEBOCOST, MetaLinksDB; metabolite receptor; channel; metabolite activation
4. Sphingosine: listed by MEBOCOST, MetaLinksDB; metabolite receptor; channel; metabolite activation

Receptor: TRPM3
Protein name: Transient receptor potential cation channel subfamily M member 3